# Sacral defect with anterior meningocele
KEGG disease H00979
Also called: Caudal regression syndrome
Category: Congenital malformation

Sacral defect with anterior meningocele (SDAM), also known as caudal regression syndrome, is a rare malformation that represents a spectrum of caudal anomalies. Clinical findings include varying degrees of agenesis of the vertebral column (usually sacral or lumbosacral spine), as well as anorectal and genitourinary anomalies. The most severe end of this spectrum is known as sirenomelia which is characterized by fused lower limbs. These are caused by developmental field defects of blastogenesis involving the caudal mesoderm and are usually sporadic.

[Genes]
- VANGL1 (VANGL planar cell polarity protein 1)

[Pathways]
- Wnt signaling pathway (hsa04310)

[Classification]
- Human diseases in ICD-11 classification > 20 Developmental anomalies > Multiple developmental anomalies or syndromes > LD2F  Syndromes with multiple structural anomalies, without predominant body system involvement

[Comment]
- Spina bifida, a neural tube defect, is described in H00262.

[Cross-references]
- ICD-11: LD2F.1
- MeSH: C537221
- OMIM: 600145

[References]
- Kylat RI and Bader M. Caudal Regression Syndrome. Children (Basel) 7:211 (2020) doi:10.3390/children7110211
- Rougemont AL et al. Caudal dysgenesis, sirenomelia, and situs inversus totalis: a primitive defect in blastogenesis. Am J Med Genet A 146A:1470-6 (2008) doi:10.1002/ajmg.a.32081
